Reaction: 5'-deoxyadenosine + 5-amino-5-(4-hydroxybenzyl)-6-(D-ribitylimino)-5,6-dihydrouracil + 2-iminoacetate + H(+) + L-methionine = S-adenosyl-L-methionine + 4--1-D-Ribitylamino-5-aminouracil + L-tyrosine
Mass and charge balanced.
Compounds:
- 5'-deoxyadenosine (MNXM1103313; chebi:17319), C10H13N5O3, charge 0, SMILES C[C@H]1O[C@@H](N2C=NC3=C2N=CN=C3N)[C@H](O)[C@@H]1O
- 5-amino-5-(4-hydroxybenzyl)-6-(D-ribitylimino)-5,6-dihydrouracil (MNXM151350; chebi:85936), C16H22N4O7, charge 0, SMILES NC1(CC2=CC=C(O)C=C2)C(=O)NC(=O)N/C1=N/C[C@H](O)[C@H](O)[C@H](O)CO
- 2-iminoacetate (MNXM1984; chebi:77846), C2H3NO2, charge 0, SMILES [NH2+]=CC(=O)[O-]
- H(+) (MNXM1; mnx:PROTON), H, charge 1, SMILES [H+]
- L-methionine (MNXM738804; chebi:57844), C5H11NO2S, charge 0, SMILES CSCC[C@H]([NH3+])C(=O)[O-]
- S-adenosyl-L-methionine (MNXM1363767; chebi:59789), C15H23N6O5S, charge 1, SMILES C[S+](CC[C@H]([NH3+])C(=O)[O-])C[C@H]1O[C@@H](N2C=NC3=C2N=CN=C3N)[C@H](O)[C@@H]1O
- 4--1-D-Ribitylamino-5-aminouracil (MNXM1371814; seedM:cpd02882), C9H16N4O6, charge 0, SMILES NC1C(=O)NC(=O)N=C1NC[C@H](O)[C@H](O)[C@H](O)CO
- L-tyrosine (MNXM76; chebi:58315), C9H11NO3, charge 0, SMILES [NH3+][C@@H](CC1=CC=C(O)C=C1)C(=O)[O-]

The same reaction in each source database:
- ModelSEED: S-Adenosyl-L-methionine + L-Tyrosine + 4--1-D-Ribitylamino-5-aminouracil = L-Methionine + H+ + 5'-Deoxyadenosine + Iminoglycine + 5-amino-5-(4-hydroxybenzyl)-6-(D-ribitylimino)-5,6-dihydrouracil

Names: 5-amino-6-(D-ribitylamino)uracil--L-tyrosine 4-hydroxyphenyl transferase
EC numbers: 2.5.1.147 (5-amino-6-(D-ribitylamino)uracil--L-tyrosine 4-hydroxyphenyl transferase)
Source identifiers: ModelSEED rxn42355
MetaNetX MNXR198372
